Pathway: selenocysteinyl-tRNA(Sec) biosynthesis
Organism: Nitratidesulfovibrio vulgaris (strain DP4) (Desulfovibrio vulgaris)

Class: Aminoacyl-tRNA biosynthesis

Sub-pathway: L-seryl-tRNA(Sec) from L-serine and tRNA(Sec)
Step 1 of 1: Serine--tRNA ligase, gene serS (Dvul_2740), UniProt A1VH35, EC 6.1.1.11
  tRNA(Ser) + L-serine + ATP = L-seryl-tRNA(Ser) + AMP + diphosphate + H(+) [RHEA:12292]
  tRNA(Sec) + L-serine + ATP = L-seryl-tRNA(Sec) + AMP + diphosphate + H(+) [RHEA:42580]
  Location: Cytoplasm
  Function: Catalyzes the attachment of serine to tRNA(Ser). Is also able to aminoacylate tRNA(Sec) with serine, to form the misacylated tRNA L-seryl-tRNA(Sec), which will be further converted into selenocysteinyl-tRNA(Sec).
  Evidence for the pathway: by sequence model
